Type: protein
Organism: Homo sapiens

Curated causal relations that act on it:
1. MLN (Promotilin) up-regulates [this protein] by binding.
  Evidence (PMID 10381885; Homo sapiens, neuron): A heterotrimeric guanosine triphosphate-binding protein (g protein)-coupled receptor for motilin was isolated from human stomach
2. Motilin (small molecule) up-regulates the activity of [this protein] by chemical activation.
  Evidence (PMID 31160049; Homo sapiens; Ligand-GPCR dataset): Here we systematically quantified ligand-induced interactions between 148 GPCRs and all 11 unique G alpha subunit C-termini. For each receptor, we probed chimeric G alpha subunit activation via a transforming growth factor-alpha (TGF alpha) shedding response in HEK293 cells lacking endogenous Gq/11- and G12/13- signaling.   We defined positive coupling if any member of the subfamily scored LogRAi ≥ -1 and negative coupling if all of the members scored LogRAi < -1 (Figure 3A-B). ROC analysis gives AUC = 0.78 (Figure S4A) when considering high-confidence known coupling data and suggested a threshold of LogRAi ≥ -1.0 for defining true couplings.   The score associated to this interaction has a LogRAi ≥ -1.0.

Regulated entity: MLNR
Identifier: O43193
Protein name: Motilin receptor